Constitutive androstane receptor activation leading to hepatocellular adenomas and carcinomas
Homo sapiens pathway, WikiPathways WP5664
Classified as: liver disease pathway; hepatocyte; mitogenic signaling cell

Molecular Adverse Outcome Pathway for AOP 107, "Constitutive androstane receptor activation leading to hepatocellular adenomas and carcinomas in the mouse and the rat". Key Event nodes and the relationships between them are from AOP-Wiki RDF 97191db (2026-08-01); the green pathway nodes are the molecular pathways mapped to each Key Event and approved in the molAOP Builder (snapshot 2026-08-13). The source AOP was developed in a non-human species; the mapped molecular pathways are human.

Steps of the pathway (the order is not curated; it follows the arrows of the diagram):
1. KE715: Activation, Constitutive androstane receptor is linked to [Constitutive androstane receptor pathway]
2. KE715: Activation, Constitutive androstane receptor -> KE1214: Altered gene expression specific to CAR activation, Hepatocytes
3. KE1214: Altered gene expression specific to CAR activation, Hepatocytes is linked to [Constitutive androstane receptor pathway]
4. KE1214: Altered gene expression specific to CAR activation, Hepatocytes -> KE716: Increase, cell proliferation (hepatocytes)
5. KE716: Increase, cell proliferation (hepatocytes) is linked to [Cell cycle]
6. KE716: Increase, cell proliferation (hepatocytes) is linked to [Hepatocyte growth factor receptor signaling]
7. KE716: Increase, cell proliferation (hepatocytes) is linked to [Hallmark of cancer: sustaining proliferative signaling]
8. KE716: Increase, cell proliferation (hepatocytes) -> KE774: Increase, Preneoplastic foci (hepatocytes)
9. KE774: Increase, Preneoplastic foci (hepatocytes) is linked to [Hallmark of cancer: sustaining proliferative signaling]
10. KE774: Increase, Preneoplastic foci (hepatocytes) -> KE719: Increase, hepatocellular adenomas and carcinomas
11. KE719: Increase, hepatocellular adenomas and carcinomas is linked to [Hepatitis C and hepatocellular carcinoma]
12. KE719: Increase, hepatocellular adenomas and carcinomas is linked to [ncRNAs in Wnt signaling in hepatocellular carcinoma]

Linked pathways: Cell cycle; Hallmark of cancer: sustaining proliferative signaling; Hepatocyte growth factor receptor signaling; ncRNAs in Wnt signaling in hepatocellular carcinoma; Hepatitis C and hepatocellular carcinoma; Constitutive androstane receptor pathway
Notes on components:
- [Cell cycle]: molAOP Builder mapping: medium confidence, causative connection; assessment relationship=causative, basis=possible, specificity=includes, coverage=keysteps; approved 2026-07-29T16:49:28.773707
- [Hallmark of cancer: sustaining proliferative signaling]: molAOP Builder mapping: medium confidence, other connection; assessment relationship=bidirectional, basis=possible, specificity=includes, coverage=minor; approved 2026-07-29T16:49:09.153652
- [Hallmark of cancer: sustaining proliferative signaling]: molAOP Builder mapping: medium confidence, causative connection; assessment relationship=causative, basis=possible, specificity=includes, coverage=keysteps; approved 2026-07-29T16:49:23.193975
- [Hepatocyte growth factor receptor signaling]: molAOP Builder mapping: medium confidence, causative connection; assessment relationship=causative, basis=likely, specificity=includes, coverage=minor; approved 2026-07-29T16:49:26.448273
- [ncRNAs in Wnt signaling in hepatocellular carcinoma]: molAOP Builder mapping: medium confidence, causative connection; assessment relationship=causative, basis=likely, specificity=includes, coverage=minor; approved 2026-07-29T16:49:16.832404
- [Hepatitis C and hepatocellular carcinoma]: molAOP Builder mapping: medium confidence, undefined connection; assessment relationship=unclear, basis=likely, specificity=includes, coverage=minor; approved 2026-07-29T16:49:20.104869
- [Constitutive androstane receptor pathway]: molAOP Builder mapping: high confidence, causative connection; assessment relationship=causative, basis=known, specificity=specific, coverage=complete; approved 2026-07-29T16:49:32.969908
- [Constitutive androstane receptor pathway]: molAOP Builder mapping: high confidence, causative connection; assessment relationship=causative, basis=known, specificity=specific, coverage=complete; approved 2026-07-29T16:50:02.114229
References:
- Martens M et al. (2022) Providing Adverse Outcome Pathways from the AOP-Wiki in a Semantic Web Format to Increase Usability and Accessibility of the Content Appl In Vitro Toxicol. PMID 35388368
- Martens M et al. (2018) Introducing WikiPathways as a Data-Source to Support Adverse Outcome Pathways for Regulatory Risk Assessment of Chemicals and Nanomaterials Front Genet. PMID 30622555